Pathway figure: AMPK signaling pathway
Paper: The mTOR Pathway: A Common Link Between Alzheimer’s Disease and Down Syndrome. Abigail J. Wohlfert, et al. J Clin Med. 2024 Oct;13(20). PMC11508835, F3
Automatic matches of the figure's words to Homo sapiens gene names (unchecked): STRADB, TSC1, TSC2, RHEB, TBC1D7

Caption: AMPK signaling pathway. Black shapes indicate genes/proteins discussed in text. Created with BioRender.com. Adapted from https://www.genome.jp/pathway/hsa04150 (accessed on 30 January 2024)
